RHEA:56004: endoplasmic reticulum Man9GlcNAc2 1,2-alpha-mannosidase

Enzyme classification: EC 3.2.1.209, endoplasmic reticulum Man9GlcNAc2 1,2-alpha-mannosidase
Equation: N(4)-(alpha-D-Man-(1->2)-alpha-D-Man-(1->2)-alpha-D-Man-(1->3)-[alpha-D-Man-(1->2)-alpha-D-Man-(1->3)-[alpha-D-Man-(1->2)-alpha-D-Man-(1->6)]-alpha-D-Man-(1->6)]-beta-D-Man-(1->4)-beta-D-GlcNAc-(1->4)-beta-D-GlcNAc)-L-asparaginyl-[protein] (N-glucan mannose isomer 9A1,2,3B1,2,3) + H2O = N(4)-(alpha-D-Man-(1->2)-alpha-D-Man-(1->2)-alpha-D-Man-(1->3)-[alpha-D-Man-(1->3)-[alpha-D-Man-(1->2)-alpha-D-Man-(1->6)]-alpha-D-Man-(1->6)]-beta-D-Man-(1->4)-beta-D-GlcNAc-(1->4)-beta-D-GlcNAc)-L-asparaginyl-[protein] (N-glucan mannose isomer 8A1,2,3B1,3) + beta-D-mannose
Left side:
- N(4)-(alpha-D-Man-(1->2)-alpha-D-Man-(1->2)-alpha-D-Man-(1->3)-[alpha-D-Man-(1->2)-alpha-D-Man-(1->3)-[alpha-D-Man-(1->2)-alpha-D-Man-(1->6)]-alpha-D-Man-(1->6)]-beta-D-Man-(1->4)-beta-D-GlcNAc-(1->4)-beta-D-GlcNAc)-L-asparaginyl-[protein] (N-glucan mannose isomer 9A1,2,3B1,2,3): GENERIC:14356; reactive part an N(4)-[alpha-D-Man-(1->2)-alpha-D-Man-(1->2)-alpha-D-Man-(1->3)-[alpha-D-Man-(1->2)-alpha-D-Man-(1->3)-[alpha-D-Man-(1->2)-alpha-D-Man-(1->6)]-alpha-D-Man-(1->6)]-beta-D-Man-(1->4)-beta-D-GlcNAc-(1->4)-beta-D-GlcNAc]-L-Asn residue (CHEBI:139493)
- H2O [water]: CHEBI:15377; formula H2O, charge 0; SMILES O
Right side:
- N(4)-(alpha-D-Man-(1->2)-alpha-D-Man-(1->2)-alpha-D-Man-(1->3)-[alpha-D-Man-(1->3)-[alpha-D-Man-(1->2)-alpha-D-Man-(1->6)]-alpha-D-Man-(1->6)]-beta-D-Man-(1->4)-beta-D-GlcNAc-(1->4)-beta-D-GlcNAc)-L-asparaginyl-[protein] (N-glucan mannose isomer 8A1,2,3B1,3): GENERIC:14358; reactive part N(4)-{alpha-D-Man-(1->2)-alpha-D-Man-(1->2)-alpha-D-Man-(1->3)-[alpha-D-Man-(1->3)-[alpha-D-Man-(1->2)-alpha-D-Man-(1->6)]-alpha-D-Man-(1->6)]-beta-D-Man-(1->4)-beta-D-GlcNAc-(1->4)-beta-D-GlcNAc}-L-Asn residue (CHEBI:60628)
- beta-D-mannose [β-D-mannose]: CHEBI:28563; formula C6H12O6, charge 0; SMILES OC[C@H]1O[C@@H](O)[C@@H](O)[C@@H](O)[C@@H]1O
Reaction SMILES (left to right): *N[C@@H](CC(=O)N[C@@H]1O[C@H](CO)[C@@H](O[C@@H]2O[C@H](CO)[C@@H](O[C@@H]3O[C@H](CO[C@H]4O[C@H](CO[C@H]5O[C@H](CO)[C@@H](O)[C@H](O)[C@@H]5O[C@H]5O[C@H](CO)[C@@H](O)[C@H](O)[C@@H]5O)[C@@H](O)[C@H](O[C@H]5O[C@H](CO)[C@@H](O)[C@H](O)[C@@H]5O[C@H]5O[C@H](CO)[C@@H](O)[C@H](O)[C@@H]5O)[C@@H]4O)[C@@H](O)[C@H](O[C@H]4O[C@H](CO)[C@@H](O)[C@H](O)[C@@H]4O[C@H]4O[C@H](CO)[C@@H](O)[C@H](O)[C@@H]4O[C@H]4O[C@H](CO)[C@@H](O)[C@H](O)[C@@H]4O)[C@@H]3O)[C@H](O)[C@H]2NC(C)=O)[C@H](O)[C@H]1NC(C)=O)C(*)=O.[H]O[H]>>*N[C@@H](CC(=O)N[C@@H]1O[C@H](CO)[C@@H](O[C@@H]2O[C@H](CO)[C@@H](O[C@@H]3O[C@H](CO[C@H]4O[C@H](CO[C@H]5O[C@H](CO)[C@@H](O)[C@H](O)[C@@H]5O[C@H]5O[C@H](CO)[C@@H](O)[C@H](O)[C@@H]5O)[C@@H](O)[C@H](O[C@H]5O[C@H](CO)[C@@H](O)[C@H](O)[C@@H]5O)[C@@H]4O)[C@@H](O)[C@H](O[C@H]4O[C@H](CO)[C@@H](O)[C@H](O)[C@@H]4O[C@H]4O[C@H](CO)[C@@H](O)[C@H](O)[C@@H]4O[C@H]4O[C@H](CO)[C@@H](O)[C@H](O)[C@@H]4O)[C@@H]3O)[C@H](O)[C@H]2NC(C)=O)[C@H](O)[C@H]1NC(C)=O)C(*)=O.OC[C@H]1O[C@@H](O)[C@@H](O)[C@@H](O)[C@@H]1O
Status: approved, chemically balanced.
Cross-references: MetaCyc RXN-18909; KEGG R06722

Enzymes curated in Swiss-Prot (3 proteins, 2 organisms):
- Arabidopsis thaliana (Mouse-ear cress): MNS3, Mannosyl-oligosaccharide 1,2-alpha-mannosidase MNS3 (Q93Y37; experimental; PMID:20023195); MNS1, Mannosyl-oligosaccharide 1,2-alpha-mannosidase MNS1 (Q9C512; experimental; PMID:19914916)
- Saccharomyces cerevisiae (strain ATCC 204508 / S288c) (Baker's yeast): MNS1, Endoplasmic reticulum mannosyl-oligosaccharide 1,2-alpha-mannosidase (P32906; experimental; PMID:12090241)

Literature: PMID:18003979, PMID:10409699, PMID:19181540, PMID:12090241, PMID:3049586, PMID:20023195, PMID:1822240
